Decreased, Triiodothyronine (T3) leads to Decreased, Eye size
Key event relationship 2376, AOP-Wiki
Upstream event: Decreased, Triiodothyronine (T3)
Downstream event: Decreased, Eye size

Taxa (evidence): zebrafish

Part of:
- Thyroperoxidase inhibition leading to altered visual function via decreased eye size (AOP 364)

Description:
It is known that thyroid hormones (THs) regulate eye development in vertebrates (reviewed by (Darras et al., 2015). Therefore, decreased T3 levels in serum during eye development are likely to lead to changes in eye development, including eye diameter/size.

Biological plausibility:
The thyroid hormones (THs), thyroxine (T4) and triiodothyronine (T3) are products of the thyroid gland in all vertebrates. Their role in early development and metamorphosis is well established in mammals and amphibians, respectively, and recently several studies in fish have highlighted the importance of THs during metamorphosis including eyes (Power et al., 2001), Baumann et al., 2019, Darras et al., 2015, Bohnsack & Kahana, 2013)

Empirical evidence:
-
Houbrechts et al., 2016 performed deiodinase knockdown in zebrafish embryos and observed reduced eye size, disturbed retinal lamination and strong reduction in rods and all four cone types. Defects were more prominent and persistent in D3-deficient fish, probably due to increased T3 signalling.
-
Baumann et al., 2016 described alterations in eye structure, size and pigmentation of PTU- (reduced TH levels) and TBBPA- (TR activation) treated zebrafish embryos.
-
Reider & Connaughton, 2014 report reduced eye size of zebrafish embryos treated with methimazole (a TH inhibitor).

Taxonomic applicability:
KER valid for all vertebrate taxa.
Mostly applicable to young stage of life/ development period
No evidence of sex specificity

References:
Baumann, L., Ros, A., Rehberger, K., Neuhauss, S. C. F., & Segner, H. (2016). Thyroid disruption in zebrafish (Danio rerio) larvae: Different molecular response patterns lead to impaired eye development and visual functions. Aquatic Toxicology, 172, 44–55. https://doi.org/10.1016/j.aquatox.2015.12.015
Baumann, L., Segner, H., Ros, A., Knapen, D., & Vergauwen, L. (2019). Thyroid Hormone Disruptors Interfere with Molecular Pathways of Eye Development and Function in Zebrafish. International Journal of Molecular Sciences, 20(7), 1543. https://doi.org/10.3390/ijms20071543
Bohnsack, B. L., & Kahana, A. (2013). Thyroid hormone and retinoic acid interact to regulate zebrafish craniofacial neural crest development. Developmental Biology, 373(2), 300–309. https://doi.org/10.1016/j.ydbio.2012.11.005
Darras, V. M., Houbrechts, A. M., & Van Herck, S. L. J. (2015). Intracellular thyroid hormone metabolism as a local regulator of nuclear thyroid hormone receptor-mediated impact on vertebrate development. Biochimica et Biophysica Acta - Gene Regulatory Mechanisms, 1849(2), 130–141. https://doi.org/10.1016/j.bbagrm.2014.05.004
Houbrechts, A. M., Delarue, J., Gabriëls, I. J., Sourbron, J., & Darras, V. M. (2016). Permanent deiodinase type 2 Deficiency strongly perturbs zebrafish development, growth, and fertility. Endocrinology, 157(9), 3668–3681. https://doi.org/10.1210/en.2016-1077
Power, D. M., Llewellyn, L., Faustino, M., Nowell, M. A., Björnsson, B. T., Einarsdottir, I. E., Canario, A. V. M., & Sweeney, G. E. (2001). Thyroid hormones in growth and development of fish. Comparative Biochemistry and Physiology - C Toxicology and Pharmacology, 130(4), 447–459. https://doi.org/10.1016/S1532-0456(01)00271-X
Reider, M., & Connaughton, V. P. (2014). Effects of low-dose embryonic thyroid disruption and rearing temperature on the development of the eye and retina in zebrafish. Birth Defects Research. Part B, Developmental and Reproductive Toxicology, 101(5), 347–354. https://doi.org/10.1002/bdrb.21118